Putative pith, root
Zea mays, GreenCells

Tissue: root

Published markers (1):
- Zm00001d051140: ANAC074; https://pubmed.ncbi.nlm.nih.gov/30150370/
